L-leucine biosynthesis in Williopsis jadinii (Torula yeast) (Cyberlindnera jadinii)

Class: Amino-acid biosynthesis

Sub-pathway: L-leucine from 3-methyl-2-oxobutanoate
Step 3 of 4: 3-isopropylmalate dehydrogenase, gene LEU2, UniProt P08791, EC 1.1.1.85
  (2R,3S)-3-isopropylmalate + NAD(+) = 4-methyl-2-oxopentanoate + CO2 + NADH [RHEA:32271]
  Cofactors: Mg(2+), Mn(2+)
  Location: Cytoplasm
  Function: Catalyzes the oxidation of 3-carboxy-2-hydroxy-4-methylpentanoate (3-isopropylmalate) to 3-carboxy-4-methyl-2-oxopentanoate. The product decarboxylates to 4-methyl-2 oxopentanoate.
